S100A14 (S100 calcium binding protein A14)
Signalling relations curated in SPIKE. Organism: Homo sapiens.

Interacts with: S100A16 (IP) [PMID 16189514]